Pathway figure: NCC specification and emigration during trunk elongation
Paper: FGF and retinoic acid activity gradients control the timing of neural crest cell emigration in the trunk. Patricia L. Martínez-Morales, et al. J Cell Biol. 2011 Aug 8;194(3):489-503. PMC3153641, F10

Caption: Signaling pathways involved in the control of NCC specification and emigration during trunk elongation. The FGF signaling (pink), acting through the MAPK pathway, prevents the onset of NCC (green) specification in the caudal neural tube and, through the regulation of Wnt1 onset of expression (pale red) and Noggin (orange) expression, controls the initiation of NCC emigration. The RA signaling (blue) controls the initiation of NCC emigration by modulating NCC genes (dashed arrow) or by controlling the onset of Wnt1 expression. The BMP signaling gradient (pale green) promotes the onset and maintenance of NCC emigration through the control of Wnt1 expression (gray lines; data from ).
